Organism: Pseudomonas aeruginosa PAO1
Source: PAMDB

## Proteins
2-hydroxy-3-oxopropionate reductase_ (glxR, PA1500); Acetyl-CoA acetyltransferase (atoB, PA2001); Aconitate hydratase 1 (acnA, PA1562); Aconitate hydratase 2 (acnB, PA1787); Bifunctional protein folD (folD, PA1796); Catalase HPII (katE, PA2147); Citrate synthase (gltA, PA1580); Formate dehydrogenase, nitrate-inducible, major subunit (fdnG, PA4812); Glutamine synthetase (glnA, PA5119); Glycerate kinase 2 (garK, PA1052); Glycolate oxidase iron-sulfur subunit (glcF, PA5353); Glycolate oxidase subunit glcD (glcD, PA5355); Glycolate oxidase subunit glcE (glcE, PA5354); Glyoxylate carboligase (gcl, PA1502); Glyoxylate/hydroxypyruvate reductase B (ghrB, PA2263); Hydroxypyruvate isomerase (hyi, PA1501); Isocitrate lyase (aceA, PA2634); Malate synthase G (glcB, PA0482); Serine hydroxymethyltransferase (glyA, PA4602)

## Metabolites
(R)-Malate; (S)-Lactaldehyde; 2-Keto-3-deoxy-6-phosphogluconic acid; 3-Hydroxybutyryl-CoA; 3-Phospho-D-glycerate; 5,10-Methenyltetrahydrofolate; 5,10-Methylene-THF; ADP; Acetoacetyl-CoA; Acetyl-CoA; Adenosine triphosphate; Ammonia; Carbon dioxide; Citric acid; Coenzyme A; Crotonoyl-CoA; D-Glyceraldehyde 3-phosphate; D-Lactaldehyde; Formic acid; Glyceric acid; Glycine; Glycolaldehyde; Glycolate; Glycolic acid; Glyoxylic acid; Hydrogen ion; Hydrogen peroxide; Hydroquinone; Hydroxypyruvic acid; Isocitric acid; L-Glutamate; L-Glutamine; L-Malic acid; L-Serine; N10-Formyl-THF; NAD; NADH; NADP; NADPH; Oxalacetic acid; Oxoglutaric acid; Oxygen; Phosphate; Propionyl-CoA; Pyruvic acid; Quinone; Succinic acid; Succinyl-CoA; Tartronate semialdehyde; Tetrahydrofolic acid; Water; alpha-Ketoglutarate; cis-Aconitic acid

## Reactions of these enzymes among the pathway's metabolites
1. Tetrahydrofolic acid + L-Serine <=> 5,10-Methylene-THF + Glycine + Water; enzyme: Serine hydroxymethyltransferase (glyA)

Pathway: Glyoxylate and dicarboxylate metabolism (pae00630)